Starch and Sucrose Metabolism
Source: PathBank, through Pathway Commons. Organism: Homo sapiens.
Genes (18): AGL, AMY1A, AMY1B, AMY1C, GBE1, GCK, GPI, GUSB, GYS2, HK2, MGAM, PGM1, PGM2L1, PYGL, SI, UGDH, UGP2, UGT2B11
Small molecules (27): 3-phosphoglyceric acid; ADP; ATP; D-glucopyranose 1-phosphate; D-glucopyranose 6-phosphate; Glyceric acid 1,3-biphosphate; Isovalerylglucuronide; NAD(+); NADH; UDP; UDP-D-glucose; UDP-alpha-D-glucuronic acid; UTP; alcohol; alpha-D-glucose; alpha-D-glucose 1,6-bisphosphate; alpha-D-glucosyl-(1->4)-alpha-D-mannose; alpha-D-glucuronic acid; amylose; beta-D-fructofuranose; beta-D-fructofuranose 6-phosphate; dextrin; diphosphate(4-); glycogen; phosphate(3-); sucrose; water
The pairs below are inferred automatically from reactions and complexes. Any citations are for those, not for the pair itself.

Relations between its molecules:
- AGL catalyses a step that precedes the step catalysed by GCK [PMID 1502186, 1545870, 1570017, 1871135, 2961257, 7150652 and 10 more]; HK2 [PMID 1871135, 2177945, 2961257, 7150652, 8325892, 8786021 and 7 more]; PYGL [PMID 2961257, 9536091].
- Each of AMY1A, AMY1B, AMY1C catalyses a step that precedes the step catalysed by MGAM [PMID 385176, 890964, 2452973, 3143729, 3897250, 8368500 and 4 more].
- GBE1 catalyses a step that precedes the step catalysed by PYGL.
- GCK catalyses a step that precedes the step catalysed by GPI; PGM1 [PMID 1871135, 2533352, 4829444, 7150652, 7902568, 8325892 and 8 more].
- GPI catalyses a step that precedes the step catalysed by PGM1 [PMID 2241164, 4829444, 7902568, 7989588, 8530082, 11371164 and 4 more].
- GYS2 catalyses a step that precedes the step catalysed by AGL, GBE1.
- HK2 catalyses a step that precedes the step catalysed by GPI [PMID 2241164, 8530082, 19064002]; PGM1 [PMID 1871135, 2177945, 2533352, 4829444, 7150652, 7902568 and 10 more].
- MGAM catalyses a step that precedes the step catalysed by AMY1A, AMY1B, AMY1C [PMID 385176, 890964, 1560017, 3143729, 8528071]; GCK [PMID 4743896, 6814909, 8325892]; HK2 [PMID 2177945, 4743896, 6814909, 21177945].
- PGM1 catalyses a step that precedes the step catalysed by GPI [PMID 2241164, 4829444, 8530082, 19064002]; PGM2L1 [PMID 2533352]; UGP2 [PMID 2533352, 4829444, 5348606, 5427280, 7902568, 8631325 and 1 more].
- PYGL catalyses a step that precedes the step catalysed by AGL [PMID 2961257, 9536091]; GBE1; PGM1 [PMID 2533352, 3346228, 4829444, 9536091]; PGM2L1 [PMID 9536091]; UGP2 [PMID 2667896, 3346228, 5348606, 5427280, 8631325, 9119383 and 2 more].
- SI catalyses a step that precedes the step catalysed by GCK [PMID 807575, 8325892]; HK2 [PMID 807575, 2177945, 21177945].
- UGDH catalyses a step that precedes the step catalysed by UGT2B11 [PMID 1352209, 2249376, 8301571, 12433823, 14570768, 14680362].
- UGP2 catalyses a step that precedes the step catalysed by GYS2 [PMID 5348606, 5427280, 8602861, 8631325, 8831078, 9119383 and 10 more]; UGDH [PMID 5348606, 5427280, 8631325, 9119383, 9296457, 9737970 and 1 more].
- Isovalerylglucuronide is consumed under control of GUSB.
- Glyceric acid 1,3-biphosphate is consumed under control of PGM2L1.
- UDP-D-glucose is consumed under control of GYS2 [PMID 17478001]; PGM1, UGDH.
- Each of water, NAD(+) is consumed under control of UGDH.
- ATP is consumed under control of GCK.
- UTP is consumed under control of UGP2.
- D-glucopyranose 1-phosphate is consumed under control of PGM1, PGM2L1, UGP2.
- beta-D-fructofuranose 6-phosphate is consumed under control of GPI.
- UDP-alpha-D-glucuronic acid is consumed under control of UGT2B11.
- alpha-D-glucose is consumed under control of GCK [PMID 1502186, 1545870, 1570017, 1871135, 7150652, 8325892 and 8 more]; MGAM.
- sucrose is consumed under control of SI [PMID 807575, 1560017, 3143729, 3800897, 3897250, 16329100 and 1 more].
- phosphate(3-) is consumed under control of PYGL.
- glycogen is consumed under control of AMY1A, AMY1B, AMY1C, PYGL.
- amylose is consumed under control of AGL, GBE1.
- beta-D-fructofuranose is consumed under control of HK2.
- dextrin is consumed under control of MGAM.
- D-glucopyranose 6-phosphate is consumed under control of GPI; PGM1 [PMID 2533352].
- alpha-D-glucosyl-(1->4)-alpha-D-mannose is consumed under control of AGL, MGAM.
- Isovalerylglucuronide is used to produce alcohol, alpha-D-glucuronic acid.
- Glyceric acid 1,3-biphosphate is used to produce 3-phosphoglyceric acid, alpha-D-glucose 1,6-bisphosphate.
- UDP-D-glucose is used to produce D-glucopyranose 1-phosphate, NADH, UDP, UDP-alpha-D-glucuronic acid, amylose.
- Each of water, NAD(+) is used to produce NADH, UDP-alpha-D-glucuronic acid.
- ATP is used to produce ADP, D-glucopyranose 6-phosphate.
- UTP is used to produce UDP-D-glucose, diphosphate(4-).
- D-glucopyranose 1-phosphate is used to produce 3-phosphoglyceric acid, D-glucopyranose 6-phosphate, UDP-D-glucose, alpha-D-glucose 1,6-bisphosphate, diphosphate(4-).
- beta-D-fructofuranose 6-phosphate is used to produce D-glucopyranose 6-phosphate.
- UDP-alpha-D-glucuronic acid is used to produce Isovalerylglucuronide, UDP.
- alpha-D-glucose is used to produce ADP, D-glucopyranose 6-phosphate, glycogen.
- sucrose is used to produce alpha-D-glucose [PMID 807575, 3800897, 3897250]; beta-D-fructofuranose.
- phosphate(3-) is used to produce D-glucopyranose 1-phosphate, amylose.
- glycogen is used to produce D-glucopyranose 1-phosphate, amylose, dextrin.
- amylose is used to produce alpha-D-glucose, glycogen.
- beta-D-fructofuranose is used to produce beta-D-fructofuranose 6-phosphate.
- Each of dextrin, alpha-D-glucosyl-(1->4)-alpha-D-mannose is used to produce alpha-D-glucose.
- D-glucopyranose 6-phosphate is used to produce D-glucopyranose 1-phosphate, beta-D-fructofuranose 6-phosphate.
- AGL controls production of alpha-D-glucose [PMID 2961257, 9691087]; glycogen.
- Each of AMY1A, AMY1B, AMY1C controls production of dextrin.
- GBE1 controls production of glycogen.
- GCK controls production of ADP; D-glucopyranose 6-phosphate [PMID 8325892].
- GPI controls production of D-glucopyranose 6-phosphate, beta-D-fructofuranose 6-phosphate.
- GUSB controls production of alcohol, alpha-D-glucuronic acid.
- GYS2 controls production of UDP, amylose.
- HK2 controls production of beta-D-fructofuranose 6-phosphate.
- MGAM controls production of alpha-D-glucose [PMID 3897250, 12547908]; glycogen.
- PGM1 controls production of D-glucopyranose 1-phosphate; D-glucopyranose 6-phosphate [PMID 2533352].
- PGM2L1 controls production of 3-phosphoglyceric acid; alpha-D-glucose 1,6-bisphosphate [PMID 17804405, 18927083].
- PYGL controls production of D-glucopyranose 1-phosphate, amylose.
- SI controls production of alpha-D-glucose [PMID 807575, 3800897, 3897250, 7906143, 9446624, 12547908 and 1 more]; beta-D-fructofuranose [PMID 807575].
- UGDH controls production of NADH, UDP-alpha-D-glucuronic acid.
- UGP2 controls production of UDP-D-glucose, diphosphate(4-).
- UGT2B11 controls production of Isovalerylglucuronide; UDP [PMID 8687483, 16258079].
- Each of Glyceric acid 1,3-biphosphate, UTP reacts with D-glucopyranose 1-phosphate.
- UDP-D-glucose reacts with NAD(+), water.
- water reacts with NAD(+).
- ATP reacts with alpha-D-glucose.
- phosphate(3-) reacts with glycogen.